glycolaldehyde
Cricetulus griseus, Comparative Toxicogenomics Database, MeSH C010972

Interactions in context:
- AKR1B1 protein results in decreased susceptibility to glycolaldehyde (PMID 14676331)
- alrestatin inhibits the reaction [AKR1B1 protein results in decreased susceptibility to glycolaldehyde] (PMID 14676331)
- alrestatin inhibits the reaction [[Ethoxyquin results in increased activity of AKR1B1 protein] which results in decreased susceptibility to glycolaldehyde] (PMID 14676331)
- Glutathione promotes the reaction [AKR1B1 protein results in decreased susceptibility to glycolaldehyde] (PMID 14676331)
